# TSA1

Organism: Saccharomyces cerevisiae S288C
Source: Gene Ontology annotations (SGD)

Targets (1):
- CDC19 (S000000036), pyruvate kinase CDC19: target of kinase regulator activity, mutant phenotype, PMID 27634403

Regulator gene: S000004490, thioredoxin peroxidase TSA1
